FARP1 (FERM, RhoGEF (ARHGEF) and pleckstrin domain protein 1 (chondrocyte-derived))
Signalling relations curated in SPIKE. Organism: Homo sapiens.

- Member of: ARHGEFs (family)